Oxygen (part 7 of 8)
KEGG compound C00007

Reactions:
  2 Naphthalene-1,2,4,8-tetrol + Oxygen <=> 2 3,5-Dihydroxy-1,4-naphthoquinone + 2 H2O (R11496, EC 1.17.3.4)
  1,2-Dihydro-beta-NAD + H+ + Oxygen <=> NAD+ + Hydrogen peroxide (R11504, EC 1.6.3.5)
  1,6-Dihydro-beta-NAD + H+ + Oxygen <=> NAD+ + Hydrogen peroxide (R11505, EC 1.6.3.5)
  Oxytetracycline + NADPH + H+ + Oxygen <=> 11a-Hydroxyoxytetracycline + NADP+ + H2O (R11525, EC 1.14.13.231)
  Chlortetracycline + NADPH + H+ + Oxygen <=> 11a-Hydroxy-7-chlortetracycline + NADP+ + H2O (R11526, EC 1.14.13.231)
  Feruloyl-CoA + 2-Oxoglutarate + Oxygen <=> 6-Hydroxyferuloyl-CoA + Succinate + CO2 (R11549, EC 1.14.11.61)
  (1R,6R)-1,4,5,5a,6,9-Hexahydrophenazine-1,6-dicarboxylate + Oxygen <=> (1R,10aS)-1,4,10,10a-Tetrahydrophenazine-1-carboxylate + Hydrogen peroxide + CO2 (R11570)
  (1R)-1,4,5,10-Tetrahydrophenazine-1-carboxylate + Oxygen <=> 5,10-Dihydrophenazine + Hydrogen peroxide + CO2 (R11572)
  5,10-Dihydrophenazine + Oxygen <=> Phenazine + Hydrogen peroxide (R11573)
  5,10-Dihydrophenazine-1,6-dicarboxylate + Oxygen <=> Phenazine-1,6-dicarboxylic acid + Hydrogen peroxide (R11575)
  5,10-Dihydrophenazine-1-carboxylate + Oxygen <=> Phenazine-1-carboxylate + Hydrogen peroxide (R11577)
  Phenazine-1-carboxylate + NADH + Oxygen + H+ <=> 1-Hydroxyphenazine + NAD+ + CO2 + H2O (R11578, EC 1.14.13.218)
  Heme + 6 Reduced ferredoxin + 3 Oxygen + 6 H+ <=> Biliverdin + Fe2+ + CO + 6 Oxidized ferredoxin + 3 H2O (R11579, EC 1.14.15.20)
  L-Proline + 2-Oxoglutarate + Oxygen <=> cis-4-Hydroxy-L-proline + Succinate + CO2 (R11594, EC 1.14.11.56)
  (E)-2-Methylbutanal oxime + [Reduced NADPH---hemoprotein reductase] + Oxygen <=> (2R)-2-Hydroxy-2-methylbutanenitrile + [Oxidized NADPH---hemoprotein reductase] + 2 H2O (R11597, EC 1.14.14.41)
  (E)-2-Methylpropanal oxime + [Reduced NADPH---hemoprotein reductase] + Oxygen <=> Acetone cyanohydrin + [Oxidized NADPH---hemoprotein reductase] + 2 H2O (R11598, EC 1.14.14.41)
  L-Arginine + H2O + Oxygen <=> 5-Guanidino-2-oxopentanoate + Ammonia + Hydrogen peroxide (R11604, EC 1.4.3.25)
  Alditol + Oxygen <=> Aldose + Hydrogen peroxide (R11618, EC 1.1.3.41)
  D-Sorbitol + Oxygen <=> alpha-D-Glucose + Hydrogen peroxide (R11620, EC 1.1.3.41)
  2-Methylbutanenitrile + [Reduced NADPH---hemoprotein reductase] + Oxygen <=> (2R)-2-Hydroxy-2-methylbutanenitrile + [Oxidized NADPH---hemoprotein reductase] + H2O (R11640, EC 1.14.14.41)
  Isobutyronitrile + [Reduced NADPH---hemoprotein reductase] + Oxygen <=> Acetone cyanohydrin + [Oxidized NADPH---hemoprotein reductase] + H2O (R11642, EC 1.14.14.41)
  (9Z,12Z)-Hexadeca-9,12-dienoyl-CoA + Reduced acceptor + Oxygen <=> (9Z,12Z)-Hexadeca-9,12,15-trienoyl-CoA + Acceptor + 2 H2O (R11643, EC 1.14.19.13)
  Linoleoyl-[glycerolipid] + 2 Ferrocytochrome b5 + Oxygen + 2 H+ <=> Pinolenoyl-[glycerolipid] + 2 Ferricytochrome b5 + 2 H2O (R11644, EC 1.14.19.12)
  alpha-Linolenoyl-[glycerolipid] + 2 Ferrocytochrome b5 + Oxygen + 2 H+ <=> Coniferonoyl-[glycerolipid] + 2 Ferricytochrome b5 + 2 H2O (R11645, EC 1.14.19.12)
  L-Polyhomomethionine + 2 [Reduced NADPH---hemoprotein reductase] + 2 Oxygen <=> omega-(Methylthio)-(E)-alkanal oxime + 2 [Oxidized NADPH---hemoprotein reductase] + CO2 + 3 H2O (R11646, EC 1.14.14.42)
  L-Polyhomomethionine + [Reduced NADPH---hemoprotein reductase] + Oxygen <=> L-N-Hydroxypolyhomomethionine + [Oxidized NADPH---hemoprotein reductase] + H2O (R11647, EC 1.14.14.42)
  L-N-Hydroxypolyhomomethionine + [Reduced NADPH---hemoprotein reductase] + Oxygen <=> L-N,N-Dihydroxypolyhomomethionine + [Oxidized NADPH---hemoprotein reductase] + H2O (R11648, EC 1.14.14.42)
  omega-(Methylthio)-(E)-alkanal oxime + [Reduced NADPH---hemoprotein reductase] + Glutathione + Oxygen <=> (E)-1-(Glutathione-S-yl)-omega-(methylthio)alkylhydroximate + [Oxidized NADPH---hemoprotein reductase] + 2 H2O (R11650, EC 1.14.14.43)
  omega-(Methylthio)-(E)-alkanal oxime + [Reduced NADPH---hemoprotein reductase] + Oxygen <=> 1-aci-Nitro-omega-(methylthio)alkane + [Oxidized NADPH---hemoprotein reductase] + H2O (R11651, EC 1.14.14.43)
  Phenol + FADH2 + Oxygen <=> Catechol + FAD + H2O (R11653, EC 1.14.14.20)
  (+)-Sandaracopimaradiene + [Reduced NADPH---hemoprotein reductase] + Oxygen <=> ent-Sandaracopimaradien-3beta-ol + [Oxidized NADPH---hemoprotein reductase] + H2O (R11656, EC 1.14.14.70, 1.14.13.191)
  ent-Sandaracopimaradien-3beta-ol + [Reduced NADPH---hemoprotein reductase] + Oxygen <=> Oryzalexin E + [Oxidized NADPH---hemoprotein reductase] + H2O (R11657, EC 1.14.14.122, 1.14.13.192)
  ent-Sandaracopimaradien-3beta-ol + [Reduced NADPH---hemoprotein reductase] + Oxygen <=> Oryzalexin D + [Oxidized NADPH---hemoprotein reductase] + H2O (R11658, EC 1.14.14.123, 1.14.13.193)
  Chitin(n+m) + Reduced acceptor + Oxygen <=> [(1->4)-N-Acetyl-beta-D-glucosaminyl]n-(1->4)-N-acetyl-2-deoxy-2-amino-D-glucono-1,5-lactone + Chitin(m) + Acceptor + H2O (R11660, EC 1.14.99.53)
  (S)-cis-N-Methylcanadine + [Reduced NADPH---hemoprotein reductase] + Oxygen <=> (S)-1-Hydroxy-cis-N-methylcanadine + [Oxidized NADPH---hemoprotein reductase] + H2O (R11687, EC 1.14.14.166)
  (S)-1-Hydroxy-cis-N-methylcanadine + [Reduced NADPH---hemoprotein reductase] + Oxygen <=> (13S,14R)-1,13-Dihydroxy-cis-N-methylcanadine + [Oxidized NADPH---hemoprotein reductase] + H2O (R11688, EC 1.14.14.163)
  (13S,14R)-13-O-Acetyl-1-hydroxy-cis-N-methylcanadine + [Reduced NADPH---hemoprotein reductase] + Oxygen <=> (13S,14R)-13-O-Acetyl-1,8-dihydroxy-cis-N-methylcanadine + [Oxidized NADPH---hemoprotein reductase] + H2O (R11690, EC 1.14.14.167)
  2 L-Arginine + 3 Reduced flavodoxin + 4 Oxygen <=> 2 L-Citrulline + 2 Nitric oxide + 3 Oxidized flavodoxin + 4 H2O (R11711, EC 1.14.14.47)
  2 L-Arginine + 2 Reduced flavodoxin + 2 Oxygen <=> 2 N(omega)-Hydroxyarginine + 2 Oxidized flavodoxin + 2 H2O (R11712, EC 1.14.14.47)
  2 N(omega)-Hydroxyarginine + Reduced flavodoxin + 2 Oxygen <=> 2 L-Citrulline + 2 Nitric oxide + Oxidized flavodoxin + 2 H2O (R11713, EC 1.14.14.47)
  Indole-3-acetate + NADH + H+ + Oxygen <=> (2-Hydroxy-1H-indol-3-yl)acetate + NAD+ + H2O (R11730, EC 1.14.13.235)
  (E)-Phenylacetaldoxime + [Reduced NADPH---hemoprotein reductase] + Oxygen <=> Mandelonitrile + [Oxidized NADPH---hemoprotein reductase] + 2 H2O (R11732, EC 1.14.14.44)
  Phenylacetonitrile + [Reduced NADPH---hemoprotein reductase] + Oxygen <=> Mandelonitrile + [Oxidized NADPH---hemoprotein reductase] + H2O (R11733, EC 1.14.14.44, 1.14.14.77)
  Indole-3-acetaldehyde oxime + [Reduced NADPH---hemoprotein reductase] + Glutathione + Oxygen <=> S-[(E)-N-Hydroxy(indol-3-yl)acetimidoyl]-L-glutathione + [Oxidized NADPH---hemoprotein reductase] + 2 H2O (R11734, EC 1.14.14.45)
  Indole-3-acetaldehyde oxime + [Reduced NADPH---hemoprotein reductase] + Oxygen <=> Indole-3-acetaldoxime N-oxide + [Oxidized NADPH---hemoprotein reductase] + H2O (R11735, EC 1.14.14.45)
  (E)-Phenylacetaldoxime + [Reduced NADPH---hemoprotein reductase] + Glutathione + Oxygen <=> S-[(Z)-N-Hydroxy(phenyl)acetimidoyl]-L-glutathione + [Oxidized NADPH---hemoprotein reductase] + 2 H2O (R11737, EC 1.14.14.45)
  (E)-Phenylacetaldoxime + [Reduced NADPH---hemoprotein reductase] + Oxygen <=> 1-aci-Nitro-2-phenylethane + [Oxidized NADPH---hemoprotein reductase] + H2O (R11738, EC 1.14.14.45)
  Heme + 3 Reduced acceptor + 3 Oxygen <=> Mycobilin a + Fe2+ + 3 Acceptor + 3 H2O (R11741, EC 1.14.99.57)
  Heme + 3 Reduced acceptor + 3 Oxygen <=> Mycobilin b + Fe2+ + 3 Acceptor + 3 H2O (R11742, EC 1.14.99.57)
  Cellulose(n+m) + Reduced acceptor + Oxygen <=> [(1->4)-beta-D-Glucosyl]n-(1->4)-D-glucono-1,5-lactone + Cellulose(m) + Acceptor + H2O (R11745, EC 1.14.99.54)
  Cellulose(n+m) + Reduced acceptor + Oxygen <=> 4-Dehydro-beta-D-glucosyl-[(1->4)-beta-D-glucosyl]n-1 + Cellulose(m) + Acceptor + H2O (R11747, EC 1.14.99.56)
  (S)-Tetrahydropapaverine + 2 Oxygen <=> Papaverine + 2 Hydrogen peroxide (R11748, EC 1.3.3.8)
  omega-(Methylthio)alkyl-glucosinolate + NADPH + H+ + Oxygen <=> omega-(Methylsulfinyl)alkyl-glucosinolate + NADP+ + H2O (R11804, EC 1.14.13.237)
  Dimethylamine + NADPH + H+ + Oxygen <=> Methylamine + Formaldehyde + NADP+ + H2O (R11805, EC 1.14.13.238)
  Jasmonoyl-L-amino acid + [Reduced NADPH---hemoprotein reductase] + Oxygen <=> 12-Hydroxyjasmonoyl-L-amino acid + [Oxidized NADPH---hemoprotein reductase] + H2O (R11806, EC 1.14.14.48)
  12-Hydroxyjasmonoyl-L-amino acid + 2 [Reduced NADPH---hemoprotein reductase] + 2 Oxygen <=> 12-Hydroxy-12-oxojasmonoyl-L-amino acid + 2 [Oxidized NADPH---hemoprotein reductase] + 3 H2O (R11807, EC 1.14.14.49)
  12-Hydroxyjasmonoyl-L-amino acid + [Reduced NADPH---hemoprotein reductase] + Oxygen <=> 12-Oxojasmonoyl-L-amino acid + [Oxidized NADPH---hemoprotein reductase] + 2 H2O (R11808, EC 1.14.14.49)
  12-Oxojasmonoyl-L-amino acid + [Reduced NADPH---hemoprotein reductase] + Oxygen <=> 12-Hydroxy-12-oxojasmonoyl-L-amino acid + [Oxidized NADPH---hemoprotein reductase] + H2O (R11809, EC 1.14.14.49)
  16-Methoxytabersonine + [Reduced NADPH---hemoprotein reductase] + Oxygen <=> (3R)-3-Hydroxy-16-methoxy-1,2-didehydro-2,3-dihydrotabersonine + [Oxidized NADPH---hemoprotein reductase] + H2O (R11810, EC 1.14.14.50)
  Tabersonine + [Reduced NADPH---hemoprotein reductase] + Oxygen <=> (3R)-3-Hydroxy-1,2-didehydro-2,3-dihydrotabersonine + [Oxidized NADPH---hemoprotein reductase] + H2O (R11811, EC 1.14.14.50)
  Butachlor + 2 Reduced ferredoxin + Oxygen <=> 2-Chloro-N-(2,6-diethylphenyl)acetamide + Butyl formate + 2 Oxidized ferredoxin + H2O (R11812, EC 1.14.15.23)
  2-(L-Cystein-S-yl)-2-(1H-indol-3-yl)acetonitrile + 2 [Reduced NADPH---hemoprotein reductase] + 2 Oxygen <=> Camalexin + Hydrogen cyanide + CO2 + 2 [Oxidized NADPH---hemoprotein reductase] + 4 H2O (R11813, EC 1.14.19.52)
  2-(L-Cystein-S-yl)-2-(1H-indol-3-yl)acetonitrile + [Reduced NADPH---hemoprotein reductase] + Oxygen <=> (R)-Dihydrocamalexate + Hydrogen cyanide + [Oxidized NADPH---hemoprotein reductase] + 2 H2O (R11814, EC 1.14.19.52)
  (R)-Dihydrocamalexate + [Reduced NADPH---hemoprotein reductase] + Oxygen <=> Camalexin + CO2 + [Oxidized NADPH---hemoprotein reductase] + 2 H2O (R11815, EC 1.14.19.52)
  Heme + 3 Reduced acceptor + 3 Oxygen <=> Biliverdin-IX-delta + CO + Fe2+ + 3 Acceptor + 3 H2O (R11816, EC 1.14.99.58)
  Heme + 3 Reduced acceptor + 3 Oxygen <=> Biliverdin-IX-beta + CO + Fe2+ + 3 Acceptor + 3 H2O (R11817, EC 1.14.99.58)
  L-Carnitine + NADH + H+ + Oxygen <=> (3R)-3-Hydroxy-4-oxobutanoate + Trimethylamine + NAD+ + H2O (R11875, EC 1.14.13.239)
  [Sulfatase]-L-cysteine + Oxygen + 2 Thiol <=> [Sulfatase]-3-oxo-L-alanine + Hydrogen sulfide + Oxidized thiol-containing reductant + H2O (R11878, EC 1.8.3.7)
  4 Manganese(2+) + 2 Oxygen + 4 H2O <=> 4 Mn(IV)O2 + 8 H+ (R11880, EC 1.16.3.3)
  4 Manganese(2+) + Oxygen + 4 H+ <=> 4 Manganese(3+) + 2 H2O (R11881, EC 1.16.3.3)
  4 Manganese(3+) + Oxygen + 6 H2O <=> 4 Mn(IV)O2 + 12 H+ (R11882, EC 1.16.3.3)
  Oxygen + 4 H+ + 4 e- <=> 2 H2O (R11886, EC 7.1.1.7)
  Vinyl chloride + NADH + H+ + Oxygen <=> Chloroethylene oxide + NAD+ + H2O (R11901, EC 1.14.13.69)
  Acetylhydrazine + NADPH + H+ + Oxygen <=> Hepatotoxins + NADP+ + H2O (R11904, EC 1.14.14.-)
  L-Carnitine + NADPH + H+ + Oxygen <=> (3R)-3-Hydroxy-4-oxobutanoate + Trimethylamine + NADP+ + H2O (R11911, EC 1.14.13.239)
  Tryptamine + Reduced acceptor + Oxygen <=> 4-Hydroxytryptamine + Acceptor + H2O (R11912, EC 1.14.99.59)
  3,4-Dihydroxy-L-phenylalanine + Oxygen + H2O <=> 3,4-Dihydroxyphenylacetaldehyde + CO2 + Ammonia + Hydrogen peroxide (R11916, EC 4.1.1.107)
  L-Tyrosine + Oxygen + H2O <=> 4-Hydroxyphenylacetaldehyde + CO2 + Ammonia + Hydrogen peroxide (R11917, EC 4.1.1.108)
  L-Phenylalanine + Oxygen + H2O <=> Phenylacetaldehyde + CO2 + Ammonia + Hydrogen peroxide (R11918, EC 4.1.1.109)
  S-Sulfanylglutathione + Oxygen <=> S-Sulfinatoglutathione (R11946, EC 1.13.11.18)
  Ornithine lipid + 2-Oxoglutarate + Oxygen <=> 2-Hydroxyornithine lipid + Succinate + CO2 (R11948, EC 1.14.11.58)
  Nerolidol + [Reduced NADPH---hemoprotein reductase] + Oxygen <=> (3E)-4,8-Dimethylnona-1,3,7-triene + But-3-en-2-one + [Oxidized NADPH---hemoprotein reductase] + 2 H2O (R11949, EC 1.14.14.59)
  Ferruginol + [Reduced NADPH---hemoprotein reductase] + Oxygen <=> 11-Hydroxyferruginol + [Oxidized NADPH---hemoprotein reductase] + H2O (R11951, EC 1.14.14.60)
  Retinol + 2 Reduced adrenal ferredoxin + 2 H+ + Oxygen <=> all-trans-3,4-Didehydroretinol + 2 Oxidized adrenal ferredoxin + 2 H2O (R11952, EC 1.14.19.53)
  L-Glutamate + FMN + Oxygen + H2O + 3 Acceptor <=> 2-Oxoglutarate + 8-Amino-8-demethylriboflavin 5'-phosphate + CO2 + 3 Reduced acceptor (R11960, EC 2.6.1.114)
  FMN + Oxygen <=> 8-Demethyl-8-formylriboflavin 5'-phosphate + H2O (R11961, EC 2.6.1.114)
  11-Hydroxyferruginol + 3 [Reduced NADPH---hemoprotein reductase] + 3 Oxygen <=> Carnosic acid + 3 [Oxidized NADPH---hemoprotein reductase] + 4 H2O (R11973, EC 1.14.14.61)
  Ferruginol + [Reduced NADPH---hemoprotein reductase] + Oxygen <=> Salviol + [Oxidized NADPH---hemoprotein reductase] + H2O (R11974, EC 1.14.14.62)
  beta-Amyrin + [Reduced NADPH---hemoprotein reductase] + Oxygen <=> Maniladiol + [Oxidized NADPH---hemoprotein reductase] + H2O (R11975, EC 1.14.14.63)
  beta-Amyrin + [Reduced NADPH---hemoprotein reductase] + Oxygen <=> Daturadiol + [Oxidized NADPH---hemoprotein reductase] + H2O (R11976, EC 1.14.14.64)
  Ferruginol + 2 [Reduced NADPH---hemoprotein reductase] + 2 Oxygen <=> Sugiol + 2 [Oxidized NADPH---hemoprotein reductase] + 3 H2O (R11977, EC 1.14.14.65)
  ent-2alpha-Hydroxyisokaurene + Oxygen + [Reduced NADPH---hemoprotein reductase] <=> ent-2alpha,3alpha-Dihydroxyisokaurene + H2O + [Oxidized NADPH---hemoprotein reductase] (R11978, EC 1.14.14.76)
  11-Hydroxysugiol + [Reduced NADPH---hemoprotein reductase] + Oxygen <=> 11,20-Dihydroxysugiol + [Oxidized NADPH---hemoprotein reductase] + H2O (R11979, EC 1.14.14.67)
  9beta-Pimara-7,15-diene + [Reduced NADPH---hemoprotein reductase] + Oxygen <=> 9beta-Pimara-7,15-diene-3beta-ol + [Oxidized NADPH---hemoprotein reductase] + H2O (R11980, EC 1.14.14.68)
  ent-Cassa-12,15-diene + 3 [Reduced NADPH---hemoprotein reductase] + 3 Oxygen <=> ent-3beta-Hydroxycassa-12,15-dien-2-one + 3 [Oxidized NADPH---hemoprotein reductase] + 4 H2O (R11981, EC 1.14.14.69)
  ent-Cassa-12,15-diene + [Reduced NADPH---hemoprotein reductase] + Oxygen <=> ent-Cassa-12,15-dien-2beta-ol + [Oxidized NADPH---hemoprotein reductase] + H2O (R11982, EC 1.14.14.69)
  ent-Cassa-12,15-dien-2beta-ol + [Reduced NADPH---hemoprotein reductase] + Oxygen <=> ent-Cassa-12,15-dien-2-one + [Oxidized NADPH---hemoprotein reductase] + 2 H2O (R11983, EC 1.14.14.69)
  ent-Cassa-12,15-dien-2-one + [Reduced NADPH---hemoprotein reductase] + Oxygen <=> ent-3beta-Hydroxycassa-12,15-dien-2-one + [Oxidized NADPH---hemoprotein reductase] + H2O (R11984, EC 1.14.14.69)
  ent-Cassa-12,15-dien-2beta-ol + [Reduced NADPH---hemoprotein reductase] + Oxygen <=> ent-Cassa-12,15-diene-2beta,3beta-diol + [Oxidized NADPH---hemoprotein reductase] + H2O (R11985, EC 1.14.14.69)
  ent-Cassa-12,15-diene-2beta,3beta-diol + [Reduced NADPH---hemoprotein reductase] + Oxygen <=> ent-3beta-Hydroxycassa-12,15-dien-2-one + [Oxidized NADPH---hemoprotein reductase] + 2 H2O (R11986, EC 1.14.14.69)
  11-Hydroxyferruginol + [Reduced NADPH---hemoprotein reductase] + Oxygen <=> 11,20-Dihydroxyferruginol + [Oxidized NADPH---hemoprotein reductase] + H2O (R11987, EC 1.14.14.67)
  Sugiol + [Reduced NADPH---hemoprotein reductase] + Oxygen <=> 11-Hydroxysugiol + [Oxidized NADPH---hemoprotein reductase] + H2O (R11988, EC 1.14.14.60)
  Ferruginol + 3 [Reduced NADPH---hemoprotein reductase] + 3 Oxygen <=> Pisiferic acid + 3 [Oxidized NADPH---hemoprotein reductase] + 4 H2O (R11989, EC 1.14.14.61)
  11-Hydroxyferruginol + 2 [Reduced NADPH---hemoprotein reductase] + 2 Oxygen <=> 11-Hydroxysugiol + 2 [Oxidized NADPH---hemoprotein reductase] + 3 H2O (R11990, EC 1.14.14.65)
  (2R,3S,4S)-Leucoanthocyanidin + 2-Oxoglutarate + Oxygen <=> (4S)- 2,3-Dehydroflavan-3,4-diol + Succinate + CO2 + H2O (R11991, EC 1.14.20.4)
  (2R,3S,4S)-Leucoanthocyanidin + 2-Oxoglutarate + Oxygen + H+ <=> Anthocyanidin with a 3-hydroxy group + Succinate + CO2 + 2 H2O (R11993, EC 1.14.20.4)
  (S)-Lactate + Oxygen <=> Pyruvate + Hydrogen peroxide (R11996, EC 1.1.3.2)
  cis-1,4-Polyisoprene + n Oxygen <=> n (4Z,8Z)-4,8-Dimethyl-12-oxotrideca-4,8-dienal (R11999, EC 1.13.11.85)
  Cucurbitadienol + 2 [Reduced NADPH---hemoprotein reductase] + 2 Oxygen <=> 11-Oxocucurbitadienol + 2 [Oxidized NADPH---hemoprotein reductase] + 3 H2O (R12007, EC 1.14.14.71)
  Cucurbitadienol + [Reduced NADPH---hemoprotein reductase] + Oxygen <=> 11-Hydroxycucurbitadienol + [Oxidized NADPH---hemoprotein reductase] + H2O (R12008, EC 1.14.14.71)
  11-Hydroxycucurbitadienol + [Reduced NADPH---hemoprotein reductase] + Oxygen <=> 11-Oxocucurbitadienol + [Oxidized NADPH---hemoprotein reductase] + 2 H2O (R12009, EC 1.14.14.71)
  (-)-Drimenol + [Reduced NADPH---hemoprotein reductase] + Oxygen <=> Drimendiol + [Oxidized NADPH---hemoprotein reductase] + H2O (R12010, EC 1.14.14.72)
  4-Hydroxybenzoate + 2 NADPH + 2 Bromide + 2 Oxygen + 4 H+ <=> 2,4-Dibromophenol + 2 NADP+ + CO2 + 4 H2O (R12013, EC 1.14.19.55)
  4-Hydroxybenzoate + NADPH + Bromide + Oxygen + 2 H+ <=> 3-Bromo-4-hydroxybenzoate + NADP+ + 2 H2O (R12015, EC 1.14.19.55)
  3-Bromo-4-hydroxybenzoate + NADPH + Bromide + Oxygen + 2 H+ <=> 2,4-Dibromophenol + NADP+ + CO2 + 2 H2O (R12016, EC 1.14.19.55)
  3,4-Dihydroxybenzoate + 2 NADPH + 2 Bromide + 2 Oxygen + 4 H+ <=> 3,5-Dibromobenzene-1,2-diol + 2 NADP+ + CO2 + 4 H2O (R12018, EC 1.14.19.55)
  3,4-Dihydroxybenzoate + NADPH + Bromide + Oxygen + 2 H+ <=> 3-Bromo-4,5-dihydroxybenzoate + NADP+ + 2 H2O (R12019, EC 1.14.19.55)
  3-Bromo-4,5-dihydroxybenzoate + NADPH + Bromide + Oxygen + 2 H+ <=> 3,5-Dibromobenzene-1,2-diol + NADP+ + CO2 + 2 H2O (R12020, EC 1.14.19.55)
  Pyrrole-2-carbonyl-[pcp] + FADH2 + Cl- + Oxygen <=> 5-Chloro-1H-pyrrole-2-carbonyl-[peptidyl-carrier protein] + FAD + 2 H2O (R12021, EC 1.14.19.56)
  5-Chloro-1H-pyrrole-2-carbonyl-[peptidyl-carrier protein] + FADH2 + Cl- + Oxygen <=> 4,5-Dichloro-1H-pyrrole-2-carbonyl-[peptidyl-carrier protein] + FAD + 2 H2O (R12022, EC 1.14.19.56)
  Pyrrole-2-carbonyl-[pcp] + 2 FADH2 + 2 Cl- + 2 Oxygen <=> 4,5-Dichloro-1H-pyrrole-2-carbonyl-[peptidyl-carrier protein] + 2 FAD + 4 H2O (R12023, EC 1.14.19.56)
  Pyrrole-2-carbonyl-[pcp] + FADH2 + Bromide + Oxygen <=> 5-Bromo-1H-pyrrole-2-carbonyl-[peptidyl-carrier protein] + FAD + 2 H2O (R12027, EC 1.14.19.57)
  5-Bromo-1H-pyrrole-2-carbonyl-[peptidyl-carrier protein] + FADH2 + Bromide + Oxygen <=> 4,5-Dibromo-1H-pyrrole-2-carbonyl-[peptidyl-carrier protein] + FAD + 2 H2O (R12028, EC 1.14.19.57)
  4,5-Dibromo-1H-pyrrole-2-carbonyl-[peptidyl-carrier protein] + FADH2 + Bromide + Oxygen <=> 3,4,5-Tribromo-1H-pyrrole-2-carbonyl-[peptidyl-carrier protein] + FAD + 2 H2O (R12029, EC 1.14.19.57)
  Pyrrole-2-carbonyl-[pcp] + 3 FADH2 + 3 Bromide + 3 Oxygen <=> 3,4,5-Tribromo-1H-pyrrole-2-carbonyl-[peptidyl-carrier protein] + 3 FAD + 6 H2O (R12030, EC 1.14.19.57)
  L-Tryptophan + FADH2 + Cl- + Oxygen + H+ <=> 5-Chloro-L-tryptophan + FAD + 2 H2O (R12031, EC 1.14.19.58)
  L-Tryptophan + FADH2 + Cl- + Oxygen + H+ <=> 6-Chloro-L-tryptophan + FAD + 2 H2O (R12032, EC 1.14.19.59)
  D-Tryptophan + FADH2 + Cl- + Oxygen + H+ <=> 6-Chloro-D-tryptophan + FAD + 2 H2O (R12033, EC 1.14.19.59)
  7-Chloro-L-tryptophan + FADH2 + Cl- + Oxygen + H+ <=> 6,7-Dichloro-L-tryptophan + FAD + 2 H2O (R12034, EC 1.14.19.60)
  Stearoyl-CoA + NADPH + H+ + Oxygen <=> Oleoyl-CoA + NADP+ + 2 H2O (R12048, EC 1.14.19.-)
  Aurachin D + NADPH + H+ + Oxygen <=> Aurachin C + NADP+ + H2O (R12051, EC 1.14.13.-)
  Aurachin B + NADPH + H+ + Oxygen <=> Aurachin B epoxide + NADP+ + H2O (R12052, EC 1.14.13.-)
  Aurachin B + NADH + H+ + Oxygen <=> Aurachin B epoxide + NAD+ + H2O (R12053, EC 1.14.13.-)
  ent-Isokaurene + 2 Oxygen + 2 [Reduced NADPH---hemoprotein reductase] <=> ent-2alpha,3alpha-Dihydroxyisokaurene + 2 [Oxidized NADPH---hemoprotein reductase] + 2 H2O (R12058, EC 1.14.14.76)
  5-Methoxy-2-methyl-3-(all-trans-polyprenyl)benzene-1,4-diol + Reduced acceptor + Oxygen <=> 3-Demethylubiquinol + Acceptor + H2O (R12067, EC 1.14.99.60)
  Albendazole + [Reduced NADPH---hemoprotein reductase] + Oxygen <=> Albendazole S-oxide + [Oxidized NADPH---hemoprotein reductase] + H2O (R12068, EC 1.14.14.73)
  Fenbendazole + [Reduced NADPH---hemoprotein reductase] + Oxygen <=> Fenbendazole S-oxide + [Oxidized NADPH---hemoprotein reductase] + H2O (R12069, EC 1.14.14.73)
  Albendazole + [Reduced NADPH---hemoprotein reductase] + Oxygen <=> Hydroxyalbendazole + [Oxidized NADPH---hemoprotein reductase] + H2O (R12070, EC 1.14.14.74)
  Fenbendazole + [Reduced NADPH---hemoprotein reductase] + Oxygen <=> 4'-Hydroxyfenbendazole + [Oxidized NADPH---hemoprotein reductase] + H2O (R12071, EC 1.14.14.75)
  Long-chain fatty acid + [Reduced NADPH---hemoprotein reductase] + Oxygen <=> omega-Hydroxy-long-chain fatty acid + [Oxidized NADPH---hemoprotein reductase] + H2O (R12072, EC 1.14.14.80)
  beta-Dihydromenaquinone-9 + 2 Reduced ferredoxin + Oxygen <=> omega-Hydroxy-beta-dihydromenaquinone-9 + 2 Oxidized ferredoxin + H2O (R12073, EC 1.14.15.27)
  Dihydrorhizobitoxine + 2 Reduced ferredoxin + Oxygen + 2 H+ <=> Rhizobitoxine + 2 Oxidized ferredoxin + 2 H2O (R12074, EC 1.14.19.61)
  (2S)-3-(4-Hydroxyphenyl)-2-isocyanopropanoate + 2-Oxoglutarate + Oxygen <=> 4-[(E)-2-Isocyanoethenyl]phenol + Succinate + 2 CO2 + H2O (R12076, EC 1.14.20.10)
  (2S)-3-(4-Hydroxyphenyl)-2-isocyanopropanoate + 2-Oxoglutarate + Oxygen <=> (2E)-3-(4-Hydroxyphenyl)-2-isocyanoprop-2-enoate + Succinate + CO2 + H2O (R12081, EC 1.14.20.9)
  (2S)-3-(1H-Indol-3-yl)-2-isocyanopropanoate + 2-Oxoglutarate + Oxygen <=> 3-[(Z)-2-Isocyanoethenyl]-1H-indole + Succinate + 2 CO2 + H2O (R12082, EC 1.14.20.11)
  (2S)-3-(1H-Indol-3-yl)-2-isocyanopropanoate + 2-Oxoglutarate + Oxygen <=> 3-[(E)-2-Isocyanoethenyl]-1H-indole + Succinate + 2 CO2 + H2O (R12083, EC 1.14.20.12)
  Cannabigerolate + Oxygen <=> Delta9-Tetrahydrocannabinolate + Hydrogen peroxide (R12101, EC 1.21.3.7)
  14alpha-Methylsteroid + 3 [Reduced NADPH---hemoprotein reductase] + 3 Oxygen <=> Delta14-Steroid + Formate + 3 [Oxidized NADPH---hemoprotein reductase] + 4 H2O (R12118, EC 1.14.14.154)
  14alpha-Methylsteroid + [Reduced NADPH---hemoprotein reductase] + Oxygen <=> 14alpha-Hydroxymethylsteroid + [Oxidized NADPH---hemoprotein reductase] + H2O (R12119, EC 1.14.14.154)
  14alpha-Hydroxymethylsteroid + [Reduced NADPH---hemoprotein reductase] + Oxygen <=> 14alpha-Formylsteroid + [Oxidized NADPH---hemoprotein reductase] + 2 H2O (R12120, EC 1.14.14.154)
  14alpha-Formylsteroid + [Reduced NADPH---hemoprotein reductase] + Oxygen <=> Delta14-Steroid + Formate + [Oxidized NADPH---hemoprotein reductase] + H2O (R12121, EC 1.14.14.154)
  Abietinol + 2 [Reduced NADPH---hemoprotein reductase] + 2 Oxygen <=> Abietate + 2 [Oxidized NADPH---hemoprotein reductase] + 3 H2O (R12122, EC 1.14.14.145)
  Abietal + [Reduced NADPH---hemoprotein reductase] + Oxygen <=> Abietate + [Oxidized NADPH---hemoprotein reductase] + H2O (R12123, EC 1.14.14.145)
  (+)-Germacrene A + 3 [Reduced NADPH---hemoprotein reductase] + 3 Oxygen <=> Germacrene A acid + 3 [Oxidized NADPH---hemoprotein reductase] + 4 H2O (R12128, EC 1.14.14.95)
  Germacra-1(10),4,11(13)-trien-12-ol + [Reduced NADPH---hemoprotein reductase] + Oxygen <=> Germacra-1(10),4,11(13)-trien-12-al + [Oxidized NADPH---hemoprotein reductase] + 2 H2O (R12129, EC 1.14.14.95)
  Germacra-1(10),4,11(13)-trien-12-al + [Reduced NADPH---hemoprotein reductase] + Oxygen <=> Germacrene A acid + [Oxidized NADPH---hemoprotein reductase] + H2O (R12130, EC 1.14.14.95)
  Germacrene A acid + [Reduced NADPH---hemoprotein reductase] + Oxygen <=> 6alpha-Hydroxygermacra-1(10),4,11(13)-trien-12-oate + [Oxidized NADPH---hemoprotein reductase] + H2O (R12131, EC 1.14.14.150)
  5-Aminosalicylate + Oxygen <=> (2Z,4E)-4-Amino-6-oxohepta-2,4-dienedioate (R12147, EC 1.13.11.86)
  (-)-Bornane-2,5-dione + Reduced FMN + Oxygen <=> (-)-5-Oxo-1,2-campholide + FMN + H2O (R12149, EC 1.14.14.155)
  (+)-Pinoresinol + [Reduced NADPH---hemoprotein reductase] + Oxygen <=> (+)-Piperitol + [Oxidized NADPH---hemoprotein reductase] + 2 H2O (R12153, EC 1.14.19.74)
  (+)-Piperitol + [Reduced NADPH---hemoprotein reductase] + Oxygen <=> Sesamin + [Oxidized NADPH---hemoprotein reductase] + 2 H2O (R12154, EC 1.14.19.74)
  Hapalindole U + 2-Oxoglutarate + Oxygen + Cl- <=> Hapalindole G + Succinate + CO2 + H2O (R12165, EC 1.14.20.14)
  12-epi-Fischerindole U + 2-Oxoglutarate + Oxygen + Cl- <=> 12-epi-Fischerindole G + Succinate + CO2 + H2O (R12166, EC 1.14.20.14)
  Oleoyl-CoA + 2 Ferrocytochrome b5 + Oxygen + 2 H+ <=> (6Z,9Z)-Octadecadienoyl-CoA + 2 Ferricytochrome b5 + 2 H2O (R12167, EC 1.14.19.3)
  Icosenoyl-CoA + 2 Ferrocytochrome b5 + Oxygen + 2 H+ <=> (8Z,11Z)-Icosadienoyl-CoA + 2 Ferricytochrome b5 + 2 H2O (R12168, EC 1.14.19.3)
  (8Z,11Z)-Icosadienoyl-CoA + 2 Ferrocytochrome b5 + Oxygen + 2 H+ <=> (5Z,8Z,11Z)-Icosatrienoyl-CoA + 2 Ferricytochrome b5 + 2 H2O (R12169, EC 1.14.19.44)
  (11Z,14Z,17Z)-Icosatrienoyl-CoA + 2 Ferrocytochrome b5 + Oxygen + 2 H+ <=> (8Z,11Z,14Z,17Z)-Icosatetraenoyl-CoA + 2 Ferricytochrome b5 + 2 H2O (R12170, EC 1.14.19.3)
  (11Z,14Z)-Icosadienoyl-CoA + 2 Ferrocytochrome b5 + Oxygen + 2 H+ <=> 8,11,14-Eicosatrienoyl-CoA + 2 Ferricytochrome b5 + 2 H2O (R12171, EC 1.14.19.3)
  Palmitoyl-CoA + 2 Ferrocytochrome b5 + Oxygen + 2 H+ <=> Sapienoyl-CoA + 2 Ferricytochrome b5 + 2 H2O (R12172, EC 1.14.19.3)
  Palmitoyl-CoA + 2 Ferrocytochrome b5 + Oxygen + 2 H+ <=> Palmitoleoyl-CoA + 2 Ferricytochrome b5 + 2 H2O (R12173, EC 1.14.19.1)
  L-Threonyl-[L-threonyl-carrier protein] + 2-Oxoglutarate + Oxygen + Cl- <=> 4-Chloro-L-threonyl-[L-threonyl-carrier protein] + Succinate + CO2 + H2O (R12176, EC 1.14.20.15)
  Cyclooctat-9-en-7-ol + Reduced acceptor + Oxygen <=> Cyclooctat-9-ene-5,7-diol + Acceptor + H2O (R12177, EC 1.14.99.61)
  Cyclooctat-9-ene-5,7-diol + Reduced acceptor + Oxygen <=> Cyclooctatin + Acceptor + H2O (R12178, EC 1.14.99.62)
  Iridotrial + [Reduced NADPH---hemoprotein reductase] + Oxygen <=> 7-Deoxyloganetate + [Oxidized NADPH---hemoprotein reductase] + H2O (R12182, EC 1.14.14.161)
  Linoleoyl-CoA + 2 Ferrocytochrome b5 + Oxygen + 2 H+ <=> (9Z,12Z,15Z)-Octadecatrienoyl-CoA + 2 Ferricytochrome b5 + 2 H2O (R12205, EC 1.14.19.-)
  KDO2-lipid A + 2-Oxoglutarate + Oxygen <=> (S)-2-Hydroxymyristate-modified lipid A + Succinate + CO2 (R12210, EC 1.14.11.-)
  Glutarate + 2-Oxoglutarate + Oxygen <=> (S)-2-Hydroxyglutarate + Succinate + CO2 (R12216, EC 1.14.11.64)
  Flavanone + [Reduced NADPH---hemoprotein reductase] + Oxygen <=> 2-Hydroxyflavanone + [Oxidized NADPH---hemoprotein reductase] + H2O (R12218, EC 1.14.14.162)
  Scopoletin + 2-Oxoglutarate + Oxygen <=> Fraxetin + Succinate + CO2 (R12222, EC 1.14.11.60)
  Fraxetin + [Reduced NADPH---hemoprotein reductase] + Oxygen <=> Sideretin + [Oxidized NADPH---hemoprotein reductase] + H2O (R12223, EC 1.14.14.164)
  Dolabradiene + Oxygen + [Reduced NADPH---hemoprotein reductase] <=> 15,16-Epoxydolabrene + H2O + [Oxidized NADPH---hemoprotein reductase] (R12224, EC 1.14.14.159)
  15,16-Epoxydolabrene + Oxygen + [Reduced NADPH---hemoprotein reductase] <=> 3beta-Hydroxy-15,16-epoxydolabrene + H2O + [Oxidized NADPH---hemoprotein reductase] (R12225, EC 1.14.14.159)
  (S)-beta-Macrocarpene + 3 Oxygen + 3 [Reduced NADPH---hemoprotein reductase] <=> Zealexin A1 + 4 H2O + 3 [Oxidized NADPH---hemoprotein reductase] (R12226, EC 1.14.14.160)
  (S)-beta-Macrocarpene + Oxygen + [Reduced NADPH---hemoprotein reductase] <=> [(4S)-4-(5,5-Dimethylcyclohex-1-en-1-yl)-cyclohex-1-en-1-yl]methanol + H2O + [Oxidized NADPH---hemoprotein reductase] (R12227, EC 1.14.14.160)
  [(4S)-4-(5,5-Dimethylcyclohex-1-en-1-yl)-cyclohex-1-en-1-yl]methanol + Oxygen + [Reduced NADPH---hemoprotein reductase] <=> (4S)-4-(5,5-Dimethylcyclohex-1-en-1-yl)cyclohex-1-ene-1-carbaldehyde + 2 H2O + [Oxidized NADPH---hemoprotein reductase] (R12228, EC 1.14.14.160)
  (4S)-4-(5,5-Dimethylcyclohex-1-en-1-yl)cyclohex-1-ene-1-carbaldehyde + Oxygen + [Reduced NADPH---hemoprotein reductase] <=> Zealexin A1 + H2O + [Oxidized NADPH---hemoprotein reductase] (R12229, EC 1.14.14.160)
  cis-trans-Nepetalactol + 3 [Reduced NADPH---hemoprotein reductase] + 3 Oxygen <=> 7-Deoxyloganetate + 3 [Oxidized NADPH---hemoprotein reductase] + 4 H2O (R12230, EC 1.14.14.161)
  cis-trans-Nepetalactol + [Reduced NADPH---hemoprotein reductase] + Oxygen <=> 7-Deoxyloganetic alcohol + [Oxidized NADPH---hemoprotein reductase] + H2O (R12231, EC 1.14.14.161)
  Indole-3-carbonyl nitrile + [Reduced NADPH---hemoprotein reductase] + Oxygen <=> 4-Hydroxyindole-3-carbonyl nitrile + [Oxidized NADPH---hemoprotein reductase] + H2O (R12232, EC 1.14.14.165)
  1-Hexacosanoyl-2-acyl-[phosphoglycerolipid] + 2 Ferrocytochrome b5 + Oxygen + 2 H+ <=> 1-[(17Z)-Hexacos-17-enoyl]-2-acyl-[phosphoglycerolipid] + 2 Ferricytochrome b5 + 2 H2O (R12233, EC 1.14.19.75)
  1-Tetracosanoyl-2-acyl-[phosphoglycerolipid] + 2 Ferrocytochrome b5 + Oxygen + 2 H+ <=> 1-[(15Z)-Tetracos-15-enoyl]-2-acyl-[phosphoglycerolipid] + 2 Ferricytochrome b5 + 2 H2O (R12234, EC 1.14.19.75)
  7-Deoxyloganetic alcohol + [Reduced NADPH---hemoprotein reductase] + Oxygen <=> Iridotrial + [Oxidized NADPH---hemoprotein reductase] + 2 H2O (R12253, EC 1.14.14.161)
  Germacrene A acid + [Reduced NADPH---hemoprotein reductase] + Oxygen <=> 8beta-Hydroxygermacrene A acid + [Oxidized NADPH---hemoprotein reductase] + H2O (R12266, EC 1.14.14.168)
  8beta-Hydroxygermacrene A acid + [Reduced NADPH---hemoprotein reductase] + Oxygen <=> 6alpha,8beta-Dihydroxygermacra-1(10),4,11(13)-trien-12-oate + [Oxidized NADPH---hemoprotein reductase] + H2O (R12267, EC 1.14.14.169)
  8beta-Hydroxygermacrene A acid + [Reduced NADPH---hemoprotein reductase] + Oxygen <=> Eupatolide + [Oxidized NADPH---hemoprotein reductase] + 2 H2O (R12270, EC 1.14.14.169)
  Germacrene A acid + [Reduced NADPH---hemoprotein reductase] + Oxygen <=> 8alpha-Hydroxygermacra-1(10),4,11(13)-trien-12-oate + [Oxidized NADPH---hemoprotein reductase] + H2O (R12273, EC 1.14.14.170)
  Germacrene A acid + [Reduced NADPH---hemoprotein reductase] + Oxygen <=> 8-epi-Inunolide + [Oxidized NADPH---hemoprotein reductase] + 2 H2O (R12275, EC 1.14.14.170)
  Flavanone + [Reduced NADPH---hemoprotein reductase] + Oxygen <=> Flavone + [Oxidized NADPH---hemoprotein reductase] + 2 H2O (R12276, EC 1.14.19.76)
  Liquiritigenin + [Reduced NADPH---hemoprotein reductase] + Oxygen <=> 7,4'-Dihydroxyflavone + [Oxidized NADPH---hemoprotein reductase] + 2 H2O (R12277, EC 1.14.19.76)
  Naringenin + [Reduced NADPH---hemoprotein reductase] + Oxygen <=> Apigenin + [Oxidized NADPH---hemoprotein reductase] + 2 H2O (R12278, EC 1.14.19.76)
  Eriodictyol + [Reduced NADPH---hemoprotein reductase] + Oxygen <=> Luteolin + [Oxidized NADPH---hemoprotein reductase] + 2 H2O (R12279, EC 1.14.19.76)
  Tetrahydroalstonine + [Reduced NADPH---hemoprotein reductase] + Oxygen <=> Alstonine + [Oxidized NADPH---hemoprotein reductase] + 2 H2O + 2 H+ (R12282, EC 1.14.14.-)
  o-Methoxyphenol + [Reduced NADPH---hemoprotein reductase] + Oxygen <=> Catechol + [Oxidized NADPH---hemoprotein reductase] + Formaldehyde + H2O (R12301, EC 1.14.14.-)
  Isoeugenol + Oxygen <=> 4-Hydroxy-3-methoxy-benzaldehyde + Acetaldehyde (R12302, EC 1.13.11.88)
  p-Coumaroyl-CoA + 2-Oxoglutarate + Oxygen <=> 2,4-Dihydroxycinnamoyl-CoA + Succinate + CO2 (R12306, EC 1.14.11.62)
  Protein lysine + 2-Oxoglutarate + Oxygen <=> [Protein]-(3S)-3-hydroxy-L-lysine + Succinate + CO2 (R12315, EC 1.14.11.63)
  14alpha-Methylsteroid + 6 Reduced ferredoxin + 6 H+ + 3 Oxygen <=> Delta14-Steroid + Formate + 6 Oxidized ferredoxin + 4 H2O (R12317, EC 1.14.15.36)
  14alpha-Methylsteroid + 2 Reduced ferredoxin + 2 H+ + Oxygen <=> 14alpha-Hydroxymethylsteroid + 2 Oxidized ferredoxin + H2O (R12318, EC 1.14.15.36)
  Dimethyl sulfide + NADH + H+ + Oxygen <=> Dimethyl sulfoxide + NAD+ + H2O (R12319, EC 1.14.13.245)
  Dimethyl sulfoxide + NADH + H+ + Oxygen <=> Dimethyl sulfone + NAD+ + H2O (R12320, EC 1.14.13.245)
  14alpha-Hydroxymethylsteroid + 2 Reduced ferredoxin + 2 H+ + Oxygen <=> 14alpha-Formylsteroid + 2 Oxidized ferredoxin + 2 H2O (R12321, EC 1.14.15.36)
  14alpha-Formylsteroid + 2 Reduced ferredoxin + 2 H+ + Oxygen <=> Delta14-Steroid + Formate + 2 Oxidized ferredoxin + H2O (R12322, EC 1.14.15.36)
  Lanosterol + 6 Reduced ferredoxin + 6 H+ + 3 Oxygen <=> 4,4-Dimethyl-5alpha-cholesta-8,14,24-trien-3beta-ol + Formate + 6 Oxidized ferredoxin + 4 H2O (R12323, EC 1.14.15.36)
  Luteothin + 4 Reduced ferredoxin + 2 Oxygen + 4 H+ <=> Aureothin + 4 Oxidized ferredoxin + 3 H2O (R12324, EC 1.14.15.37)
  Luteothin + 2 Reduced ferredoxin + Oxygen + 2 H+ <=> (7R)-7-Hydroxyluteothin + 2 Oxidized ferredoxin + H2O (R12325, EC 1.14.15.37)
